Vdac3: innate immunity interactions
Curated in InnateDB. Organism: Mus musculus.

- Cd40 physically associates with Vdac3 (physical association). anti bait coimmunoprecipitation, T cell, spleen, PMID 22685601